Caption: Model for the postprandial response to salt ingestion in the rat, integrating previously reported information about UGn and proUGn with new results presented in this and a companion publication (). According to the model, ingesting salt triggers apical and basolateral secretion of proUGn from intestinal EC cells; note that a similar role might be played by ECL cells in the human stomach, where gastric expression of UGn is much higher than in the rat. Apically secreted proUGn is converted to UGn by proteases residing within the intestinal lumen. UGn then acts intraluminally to regulate epithelial electrolyte transport mechanisms. The net effect is to enhance the secretion of sodium and chloride into the lumen, and suppress sodium absorption from the lumen (blue arrows), thus delaying the delivery of salt to the body. In parallel, basolaterally secreted proUGn is delivered to the kidney where it is filtered and converted to smaller peptides and free amino acids by brush border proteases residing within the proximal tubule. Although not shown in the figure, it is also possible that some proUGn may be absorbed from the plasma by tubular epithelial cells, which convert it intracellularly to smaller peptides that are then secreted into the tubular lumen. Free amino acids are returned to the circulation, and one of the luminal peptides (very likely UGn, though possibly an alternate metabolite) acts within the nephron to regulate tubular electrolyte transport. Although the exact site of action is unclear, the net effect on the kidney is to decrease the reabsorption of filtered sodium (blue arrows), thereby accelerating the rate at which sodium is excreted from the body. Thus, this novel endocrine pathway can coordinate the activity of two principal organs involved in whole body electrolyte homeostasis: the intestine, where salt is absorbed, and the kidney, where salt is excreted. Complementary actions at these two sites are thought to buffer the rapid influx of sodium, and perhaps other electrolytes, that would otherwise accompany a salt-rich meal. The proUGn-based signaling pathway may also be activated in disease states that involve volume expansion, such as kidney failure and heart failure.
Paper: Circulating Prouroguanylin Is Processed to Its Active Natriuretic Form Exclusively within the Renal Tubules. Xun Qian, et al. Endocrinology. 2008 Sep;149(9):4499-4509. PMC2553375, F6
Pathway figure: Model for the postprandial response to salt ingestion in the rat, integrating previously reported information about UGn and proUGn with new results presented in this and a companion publication ()
